MRAS: pathway-derived functional interactions
Reactome functional interaction network. Organism: Homo sapiens.

MRAS acts on [catalysis] ARAF, BRAF, RAF1, YWHAB.
MRAS is functionally linked, without direction, to [same complex] PPP1CB, PPP1CC, SHOC2.